Gibberellin 2-beta-dioxygenase 6 (GA2OX6, UniProt Q9FZ21)

Organism: Arabidopsis thaliana
EC: 1.14.11.13

Function:
Catalyzes the 2-beta-hydroxylation of several biologically active gibberellins, leading to the homeostatic regulation of their endogenous level. Catabolism of gibberellins (GAs) plays a central role in plant development. Converts GA9/GA20 to GA51/GA29 and GA4/GA1 to GA34/GA8. Has no C20-GA 2 oxidase activity against GA12 and GA53.

Reactions catalysed:
gibberellin A9 + Oxoglutaric acid + Oxygen => Gibberellin A51 + Carbon dioxide + Succinic acid
Oxoglutaric acid + Oxygen + Gibberellin A51 => Gibberellin A51-catabolite + Carbon dioxide + Succinic acid
gibberellin A20 + Oxygen + Oxoglutaric acid => Gibberellin A29 + Succinic acid + Carbon dioxide
Gibberellin A29 + Oxoglutaric acid + Oxygen => Gibberellin A29-catabolite + Carbon dioxide + Succinic acid
gibberellin A1 + Oxoglutaric acid + Oxygen => Gibberellin A8 + Carbon dioxide + Succinic acid
Gibberellin A8 + Oxoglutaric acid + Oxygen => Gibberellin A8-catabolite + Carbon dioxide + Succinic acid
gibberellin A4 + Oxoglutaric acid + Oxygen => Gibberellin A34 + Carbon dioxide + Succinic acid
Gibberellin A34 + Oxygen + Oxoglutaric acid => Gibberellin A34-catabolite + Carbon dioxide + Succinic acid
gibberellin A9 + 2-Oxoglutarate + Oxygen => Gibberellin A51  + Succinate + Carbon dioxide
Gibberellin A20 + 2-Oxoglutarate + Oxygen => Gibberellin A29 + Succinate + Carbon dioxide
Gibberellin A29 => Gibberellin A29 catabolite
gibberellin A1 + 2-Oxoglutarate + Oxygen => Gibberellin A8 + Succinate + Carbon dioxide
Gibberellin A8 => Gibberellin A8-catabolite
Gibberellin A51  => Gibberellin A51-catabolite
gibberellin A4 + 2-Oxoglutarate + Oxygen => Gibberellin A34 + Succinate + Carbon dioxide
Gibberellin A34 => Gibberellin A34-catabolite